Proposed pathway of sporopollenin precursor biosynthesis in Arabidopsis
Tetraketide α-pyrone reductases in sporopollenin synthesis pathway in Gerbera hybrida: diversification of the minor function. Lingping Zhu, et al. Hortic Res. 2021;8:207. PMC8484347, F1

Medium- to long-chain fatty acids undergo hydroxylation catalyzed by cytochrome P450-enzymes CYP703A2 and CYP704B1, and are then esterified to CoA thioesters by the fatty acyl-CoA synthetase ACOS5. The generated hydroxyl fatty acyl-CoA esters are subsequently condensed with malonyl-CoA by the chalcone synthase-like polyketide synthases PKSA and PKSB to yield tetraketide α-pyrones, which are further reduced by tetraketide α-pyrone reductases TKPR1 and TKPR2. The resulting polyhydroxylated tetraketide compounds then function as building blocks for sporopollenin
